Phenylephrine
Rodentia, Comparative Toxicogenomics Database, MeSH D010656

Effects on cell and tissue processes:
- 18alpha-glycyrrhetinic acid inhibits the reaction [Phenylephrine affects regulation of membrane potential], in Aorta, Endothelium, Vascular (PMID 11191623)
- Nifedipine inhibits the reaction [Phenylephrine affects regulation of membrane potential], in Aorta, Endothelium, Vascular (PMID 11191623)
- Nisoldipine inhibits the reaction [Phenylephrine affects regulation of membrane potential], in Aorta, Endothelium, Vascular (PMID 11191623)
- Phenylephrine affects regulation of membrane potential, in Aorta, Endothelium, Vascular (PMID 11191623)
